Selective interference of UVB radiation with the EGFR-dependent signal transduction in keratinocytes
The UV (Ribotoxic) Stress Response of Human Keratinocytes Involves the Unexpected Uncoupling of the Ras-Extracellular Signal-Regulated Kinase Signaling Cascade from the Activated Epidermal Growth Factor Receptor. Mihail S. Iordanov, et al. Mol Cell Biol. 2002 Aug;22(15):5380-5394. PMC133934, F13

A model for the selective interference of UVB radiation with the EGFR-dependent signal transduction in keratinocytes. (A) In the absence of UVB, the autocrine stimulation of EGFR maintains an active Ras-ERK cascade that is involved in cell proliferation (see Discussion). (B) EGFR also generates an antiapoptotic signal that is mediated via the PI3K-PKB/Akt1 cascade (reference and references therein). UVB irradiation causes the selective inactivation of the Ras-ERK cascade, whereas the signal transduction pathway leading to the activation of PKB/Akt1 remains intact (or is even stimulated [Fig. ]).
